EC 2.7.1.11: 6-phosphofructokinase (BRENDA) (part 5 of 15)
Reaction: ATP + D-fructose 6-phosphate = ADP + D-fructose 1,6-bisphosphate

Activators (+) (continued):
- cAMP (activation); Lymantria dispar, Fasciola hepatica [Valaitis 1992, Kamemoto 1986]
- cAMP-dependent protein kinase (activation by phosphorylation); Fasciola hepatica [Kamemoto 1986, Kamemoto 1987]
- cAMP-dependent protein kinase (kinetics, one of three most potent activators); Fasciola hepatica [Kamemoto 1987]
- citrate (activates the enzyme in the absence of phosphate and inhibits the enzyme in the presence of phosphate); Methanococcus maripaludis [Yu 1994]
- citrate (stimulation, by chelating of free Mg2+); Spinacia oleracea [Hausler 1989a]
- Cl- (200 mM, 3.1fold activation of cytosolic PFK); Spinacia oleracea [Hausler 1989a]
- D-fructose 1,6-bisphosphate (activation); Bos taurus, Camelus dromedarius, Ascaris suum, Fasciola hepatica, Locusta migratoria [Fukushima 1992, Khoja 1987, Hofer 1982, Kamemoto 1987, Beinhauer 1987]
- D-fructose 1,6-bisphosphate (activation of PFK in INS-1 cell extract); Rattus norvegicus [Yaney 1995]
- D-fructose 1,6-bisphosphate (activation of flight muscle PFK in the absence of fructose 2,6-bisphosphate); Locusta migratoria [Beinhauer 1987]
- D-fructose 1,6-bisphosphate (half-maximal activation at 0.0035 mM); Rana temporaria [Krause 1990]
- D-fructose 2,6-bisphosphate; Rattus norvegicus, Mus musculus, Komagataella pastoris, Oryctolagus cuniculus, Homo sapiens, Saccharomyces cerevisiae [Sanchez-Martinez 1997, Gunasekera 1999, Kirchberger 2002, Marinho-Carvalho 2009, Martinez-Costa 2012, Banaszak 2011]
- D-fructose 2,6-bisphosphate (3fold activation in the presence of approx. 0.003 mM, i.e. the physiological fructose 2,6-bisphosphate concentration); Bombus atratus [Leite 1988]
- D-fructose 2,6-bisphosphate (activates); Sus scrofa, Canis lupus familiaris [Kamp 2007, Kanai 2019a]
- D-fructose 2,6-bisphosphate (activates at concentrations above 0.002 mM); Austromegabalanus psittacus [Simpfendoerfer 2006]
- D-fructose 2,6-bisphosphate (activation); Oncorhynchus mykiss, Rana temporaria [Su 1992, Krause 1990]
- D-fructose 2,6-bisphosphate (activation of PFK in INS-1 cell extract); Rattus norvegicus [Yaney 1995]
- D-fructose 2,6-bisphosphate (activation of native and phosphorylated PFK, one of three most potent activators); Fasciola hepatica [Kamemoto 1987]
- D-fructose 2,6-bisphosphate (approx. 200-400 mM, maximal activation at 3 mM ATP); Kluyveromyces lactis [Bar 1997]
- D-fructose 2,6-bisphosphate (converts saturation curves for D-fructose 6-phosphate to hyperbolic and activates PFK synergistically with AMP); Sparus aurata [Mediavilla 2008]
- D-fructose 2,6-bisphosphate (cooperative activation, Km: 0.00023 mM); Schizosaccharomyces pombe [Reuter 2000]
- D-fructose 2,6-bisphosphate (half-maximal activation at 0.0003 mM); Oryctolagus cuniculus [Li 1999]
- D-fructose 2,6-bisphosphate (strong positive allosteric action on PFK); Saccharomyces cerevisiae [Hofmann 1982]
- D-fructose 2,6-bisphosphate (strong stimulation of mammary gland PFK, Kact: 0.00005 mM); Mus musculus [Sanchez-Martinez 1997]
- D-fructose 2,6-bisphosphate (synergistic with AMP); Bombus atratus [Leite 1988]
- D-fructose 2,6-bisphosphate (the active 49 kDa PFK1 fragment is activated to a higher level by D-fructose 2,6-bisphosphate with respect to the native enzyme, a significant boost in the enzyme activity of the fragment is registered at 1 mM ATP after the introduction of 0.004 mM of D-fructose-2,6-bisphosphate); Aspergillus niger [Capuder 2009]
- D-fructose-1,6-bisphosphate (activates synergistically with AMP and ADP); Sparus aurata [Mediavilla 2007]
- D-Glucose 1,6-bisphosphate; Ascaris suum [Hofer 1982]
- D-Glucose 1,6-bisphosphate (0.02 mM, 474% and 360% activation of M- and L-type PFK, respectively); Homo sapiens [Durante 1995]
- D-Glucose 1,6-bisphosphate (activation); Camelus dromedarius, Fasciola hepatica [Khoja 1987, Kamemoto 1987]
- D-Glucose 1,6-bisphosphate (activation only in the presence of AMP); Ascaris suum [Harris 1982]
- D-Glucose 1,6-bisphosphate (half-maximal activation at 0.013 mM); Rana temporaria [Krause 1990]
- D-glucose 6-phosphate (4.8 mM, 1.5fold increase in activity at 2 mM fructose 6-phosphate, 2fold increase at 4 mM fructose 6-phosphate, in vitro); Aspergillus niger [Habison 1983]
- Dimethylsulfoxide (20%, 9fold increase in activity, probably due to crowding effect); Oncorhynchus mykiss [Su 1995b]
- fructose 2,6-bisphosphate (at near-physiological substrate concentrations, PFK activity requires activators of which the combination of AMP and fructose 2,6-bisphosphate is most efficient as a result of synergistic effects); Sus scrofa [Kamp 2007]
- fructose 6-phosphate (S0.5 value for wild-type 0.88 mM, in presence of 1 mM AMP S0.5 value 0.052 mM. S0.5 value for N-terminal truncation mutant 0.089 mM, in presence of 1 mM AMP S0.5 value 0.030 mM); Homo sapiens [Kloos 2015]
- GDP; Escherichia coli [Zheng 1992, Cabrera 2011]
- GDP (activates the enzyme in the absence of phosphate and inhibits the enzyme in the presence of phosphate); Methanococcus maripaludis [Yu 1994]
- GDP (activation); Escherichia coli [Deville-Bonne 1990]
- GDP (activation at low concetrations, inhibition above 1 mM); Geobacillus stearothermophilus [Zhu 1995]
- GDP (allosterically activated by both GDP and ADP); Sporolactobacillus inulinus [Zheng 2017]
- glutathione (activation); Oryctolagus cuniculus [Bloxham 1973]
- glycerol (40%, 4fold increase in activity, probably due to crowding effect); Oncorhynchus mykiss [Su 1995b]
- HAsO42- (50 mM, 2.9fold activation of cytosolic PFK); Spinacia oleracea [Hausler 1989a]
- HCO3- (200 mM, 2.1fold activation of cytosolic PFK); Spinacia oleracea [Hausler 1989a]
- MgATP2- (the apparent Km for MgATP2- is 0.022 mM); Escherichia coli [Cabrera 2011]
- NH4+; Escherichia coli, Saccharomyces cerevisiae, Oryctolagus cuniculus, Clostridium pasteurianum, Fasciola hepatica, Ascaris suum, Bacillus licheniformis, Lactococcus lactis [Bloxham 1973, Kamemoto 1986, Harris 1982, Marschke 1982, Fordyce 1982, Kemp 1975a]
- NH4+ (40 mM, 50% activation at pH 8.0 and pH 7.2); Cucumis sativus [Cawood 1988b]
- NH4+ (NH4+ increases the affinity for fructose 6-phosphate, counteracts the inhibition by ATP); Aspergillus niger [Habison 1983]
- NH4+ (activates); Aspergillus niger [Mlakar 2006]
- NH4+ (activation at low concentrations); Saccharomyces cerevisiae [Stellwagen 1975]
- NH4+ (activation of muscle enzyme, inhibitory at high concentrations); Rattus norvegicus [Bloxham 1973]
- NH4+ (at very low concentration, kinetics, Km-value: 0.56 mM); Ascaris suum [Hofer 1982]
- NH4+ (can replace K+); Clostridium pasteurianum, Escherichia coli [Uyeda 1975, Kemerer 1975]
- NH4+ (concomitant with AMP and phosphate); Locusta migratoria [Beinhauer 1987]
- NH4+ (cytosolic isozyme is not activated); Spinacia oleracea [Hausler 1989a]
- NH4+ (increases maximum activity of PFK and the affinity of PFK to fructose 6-phosphate); Saccharomyces cerevisiae [Hofmann 1982]
- NH4+ (required for activity); Clostridium pasteurianum, Oceanimonas doudoroffii [Uyeda 1975, Baumann 1975]
- NO3- (50 mM 1.6fold activation of cytosolic PFK); Spinacia oleracea [Hausler 1989a]
- phosphate (1 mM, strong activtion of plastid PFK at pH-values below 7.0); Ricinus communis [Garland 1980]
- phosphate (25 mM, 3.2fold activation of cytosolic PFK); Spinacia oleracea [Hausler 1989a]
- phosphate (25% activation at 5 mM, inhibition above); Monoraphidium minutum [Botha 1990]
- phosphate (activates); Methanococcus maripaludis [Yu 1994]
- phosphate (activation of cytosolic and plastidic isoenzyme); Cucumis sativus [Botha 1988]
- phosphate (concomitant with NH4+ and AMP); Calliphoridae, Apis mellifera, Locusta migratoria [Beinhauer 1987]
- phosphate (cytosolic isozyme: slight activation); Ricinus communis [Garland 1980]
- phosphate (kinetics); Dunaliella marina [Kombrink 1982]
- phosphate (kinetics, Km-value: 1.64 mM); Ascaris suum [Hofer 1982]
- phosphate (synergistic with AMP); Saccharomyces cerevisiae [Hofmann 1982]
- phosphate (the enzyme is both activated and inhibited by phosphate, depending on fructose 6-phosphate/phosphate-ratio); Dunaliella marina [Kombrink 1982]
- phosphatidylserine; Austromegabalanus psittacus [Simpfendoerfer 2006]
- phosphoenol pyruvate (slightly enhances activity); Thermococcus kodakarensis [Shakir 2020]
- Polyethylene glycol (20%, 8fold increase in activity, probably due to crowding effect); Oncorhynchus mykiss [Su 1995b]
- serotonin (stimulates 6-phosphofructo-1-kinase from skeletal muscle via phospholipase C. The activation of phospholipase C in skeletal muscle leads to the recruitment of protein kinase C PKC and calmodulin and the stimulation of calmodulin kinase II, which associates with 6-phosphofructo-1-kinase upon serotonin action); Mus musculus [Coelho 2013]
- SO42- (50 mM, 2.6fold activation of cytosolic PFK); Spinacia oleracea [Hausler 1989a]
- SO42- (kinetics, Km-value: 1.73 mM); Ascaris suum [Hofer 1982]
- SO42- (stimulation); Ascaris suum [Hofer 1982, Harris 1982]
- Sodium acetate (about 115% activity in the presence of 0.04 mM sodium acetate); Oryctolagus cuniculus [Russell 2010]
- trehalose (activates); Oryctolagus cuniculus [Faber-Barata 2005]

Inhibitors (-):
- acetyl-CoA, malonyl-CoA, palmitoylcarnitine, and palmitic acid in the presence of CoASH are without effect on enzyme activity; Oryctolagus cuniculus [Jenkins 2011]
- cytosolic PFK is not inhibited by ATP and SO42-; Ricinus communis [Garland 1980]
- cytosolic PFK is not inhibited by GTP; not inhibited by fructose 2,6-bisphosphate; Cucumis sativus [Cawood 1988b]
- effect of low temperature or anoxia on inhibition kinetics; Trachemys scripta [Brooks 1990]
- heart enzyme, not inhibited by cis-aconitate, L-isocitrate, alpha-ketoglutarate, succinate, fumarate, malate, tricarnallylic acid, CoASH, or acetyl-CoASH; not inhibited by fructose 1,6-bisphosphate; not inhibited by ITP, fumarate, tricarballylic acid, CoA, acetyl-CoA; photooxidation yields a new heart enzyme species that is no longer sensitive to ATP; Rattus norvegicus [Bloxham 1973]
- high insulin concentration decreases enzyme activity in intact cells; Homo sapiens [Xie 2003]
- no substrate inhibition with gamma-thio-ATP; Escherichia coli [Wang 2001]
- not inhibited by 2-phosphoglycerate; not inhibited by 3-phosphoglycerate; not inhibited by ADP; not inhibited by fructose 1,6-bisphosphate; Lactiplantibacillus plantarum, Lactobacillus acidophilus, Streptococcus thermophilus [Simon 1981]
- not inhibited by 2-phosphoglycerate; not inhibited by fructose 2,6-bisphosphate; not inhibited by glutamine, glutamate; Monoraphidium minutum [Botha 1990]
- not inhibited by 3-phosphoglycerate; not inhibited by fructose 2,6-bisphosphate; not inhibited by Na+; Spinacia oleracea [Hausler 1989a]
- not inhibited by 6-phosphogluconate and phosphocreatine; Sparus aurata [Mediavilla 2008]
- not inhibited by ADP; Klebsiella aerogenes [Sapico 1969]
- not inhibited by ADP; not inhibited by Ca2+; not inhibited by fructose 1,6-bisphosphate; Crassostrea virginica [Storey 1982]
- not inhibited by ADPglucose, dithiothreitol, gluconate 6-phosphate, glucose 1-phosphate; not inhibited by NH4+ and K+; Dunaliella marina [Kombrink 1982]
- not inhibited by AMP; Tetrahymena pyriformis [Royt 1981]
- not inhibited by AMP; not inhibited by cAMP; not inhibited by phosphate; Musa acuminata [Surendranathan 1990]
- not inhibited by AMP; not inhibited by cAMP; not inhibited by phosphate; not inhibited by pyruvate; Oceanimonas doudoroffii [Baumann 1975]
- not inhibited by ATP; Clostridium pasteurianum, Dictyostelium discoideum [Uyeda 1975, Martinez-Costa 2012]
- not inhibited by ATP; not inhibited by fructose 1,6-bisphosphate; Arthrobacter crystallopoietes, Dictyostelium discoideum, Lacticaseibacillus casei, Lactiplantibacillus plantarum [Bloxham 1973]
- not inhibited by LiCl; Oryctolagus cuniculus [Russell 2010]
- not inhibited by MgATP2-; Trypanosoma cruzi, Solanum lycopersicum [Aguilar 1986, Isaac 1986]
- not inhibited by cAMP; Aspergillus niger [Habison 1983]
- not inhibited by cAMP; not inhibited by UDP, UDPglucose; Spinacia oleracea [Hausler 1989b]
- not inhibited by fructose 1,6-bisphosphate; Bos taurus, Brassica oleracea var. gemmifera, Clostridium pasteurianum, Daucus carota, Fasciola hepatica, Glutamicibacter nicotianae, Homo sapiens, Klebsiella aerogenes, Neurospora crassa, Ovis aries, Pisum sativum, Thermus thermophilus, Zea mays, Platichthys flesus [Bloxham 1973, Sand 1981]
- not inhibited by fructose 1,6-bisphosphate; not inhibited by GTP; not inhibited by ITP, fumarate, tricarballylic acid, CoA, acetyl-CoA; Saccharomyces cerevisiae [Bloxham 1973]
- not inhibited by fructose 1,6-bisphosphate; not inhibited by ITP, fumarate, tricarballylic acid, CoA, acetyl-CoA; Escherichia coli, Gallus gallus [Bloxham 1973]
- not inhibited by fructose 1,6-bisphosphate; not inhibited by ITP, fumarate, tricarballylic acid, CoA, acetyl-CoA; photooxidation yields a new heart enzyme species that is no longer sensitive to ATP; Mus musculus, Oryctolagus cuniculus [Bloxham 1973]
- not inhibited by fructose 1,6-bisphosphate; not inhibited by fructose 2,6-bisphosphate; not inhibited by phosphate; Trypanosoma brucei [Cronin 1985]
- not inhibited by fructose 1,6-bisphosphate; not inhibited by pyruvate; not inhibited by ribulose 5-phosphate; Escherichia coli [Kemerer 1975]
- not inhibited by fructose 6-phosphate; Rattus norvegicus [Ozawa 1985]
- not inhibited by phosphate; Rhodotorula glutinis [Zeidan 1981]
- product inhibition of reverse reaction; Geobacillus stearothermophilus [Byrnes 1994]
- the active 49 kDa PFK1 fragment is not inhibited by citrate; Aspergillus niger [Capuder 2009]
- (-)-Hydroxycitrate; Oryctolagus cuniculus [McCune 1989]
- (NH4)2SO4 (inhibits above 50 mM); Methanococcus maripaludis [Yu 1994]
- 1,3-diphosphoglycerate (0.385 mM and 0.005 mM, 50% inhibition of PFK I and PFK II respectively, phosphate relieves from inhibition); Musa acuminata [Turner 2003]
- 2',3'-dialdehyde ATP (irreversibly modifies a single lysine residue in the ATP-inhibitory site, thereby locking PFK in a permanantly inhibited state without affecting the integrity of the active site); Ascaris suum [Estevez 1997]
- 2,3-diphosphoglycerate; Oryctolagus cuniculus [Kemp 1975a]
- 2-oxoglutarate (2 mM, 92% inhibition); Monoraphidium minutum [Botha 1990]
- 2-oxoglutarate (brain PFK, not heart PFK); Rattus norvegicus [Bloxham 1973]
- 2-oxoglutarate (competitive inhibition); Citrus x paradisi [Van Praag 1999]
- 2-phosphoglycerate (0.032 mM and 0.004 mM, 50% inhibition of PFK I and PFK II respectively, phosphate relieves from inhibition); Musa acuminata [Turner 2003]
- 2-phosphoglycerate (1 mM, complete inhibition, phosphate relieves, kinetics); Dunaliella marina [Kombrink 1982]
- 2-phosphoglycerate (1.3 mM, 50% inhibition of cytosolic PFK, no inhibition in the presence of 5 or 25 mM phosphate); Spinacia oleracea [Hausler 1989a]
- 2-phosphoglycerate (2 mM and 3.2 mM, 50% inhibition of cytosolic PFK at pH 8.0 and PH 7.2, respectively, 0.5 mM and 0.4 mM, 50% inhibition of plastid PFK at pH 8.0 and pH 7.2, respectively); Cucumis sativus [Cawood 1988b]
- 3-phosphoglycerate; Triticum aestivum, Cucumis sativus [Mahajan 1992, Cawood 1988b]
- 3-phosphoglycerate (0.9 mM, 50% inhibition of plastid PFK); Ricinus communis [Knowles 1990]
- 3-phosphoglycerate (1 mM, complete inhibition, phosphate relieves, 0.5 mM, 50% inhibition, sigmoidal inhibition curve; inhibition kinetics); Dunaliella marina [Kombrink 1982]
- 3-phosphoglycerate (1.5-2.0 mM, 50% inhibition); Oryctolagus cuniculus [Li 1999]
- 3-phosphoglycerate (2 mM, 86% inhibition; inhibition kinetics); Monoraphidium minutum [Botha 1990]
- 3-phosphoglycerate (about 70% inhibition at 7 mM); Sparus aurata [Mediavilla 2008]
- 3-phosphoglycerate (mixed inhibition); Sparus aurata [Mediavilla 2007]
- ADP; Clostridium pasteurianum, Dunaliella marina, Tetrahymena pyriformis, Rhodotorula glutinis, Sparus aurata [Bloxham 1973, Kombrink 1982, Royt 1981, Gottschalk 1982, Zeidan 1981, Mediavilla 2008]
- ADP (1 mM, 82% inhibition); Aeropyrum pernix [Ronimus 2001]
- ADP (1.9 mM and 0.0006 mM, 50% inhibition of PFK I and PFK II respectively, phosphate relieves from inhibition); Musa acuminata [Turner 2003]
- ADP (complete inhibition at 4.5 mM ADP, 52.4% residual activity at 2.3 mM ADP); Homo sapiens [Brueser 2012b]
- ADP (kinetics); Triticum aestivum, Trypanosoma brucei, Aspergillus niger [Mahajan 1992, Cronin 1985, Habison 1983]
- ADP (most potent inhibitor of cytosolic isozyme, 0.4 mM and 4 mM, 50% inhibition of cytosolic and plastid PFK at pH 8.0); Cucumis sativus [Cawood 1988b]
- ADP (plant enzymes); Pisum sativum, Zea mays [Bloxham 1973]
- ADP (substrate inhibition above 2 mM; substrate inhibition above 2 mM; substrate inhibition above 2 mM); Homo sapiens [Fernandes 2019]
- Agaric acid; Oryctolagus cuniculus [McCune 1989]
- Aldolase; Fasciola hepatica, Ovis aries [Kamemoto 1987]
- ammonium sulfate (50 mM, 50% inhibition); Aeropyrum pernix [Hansen 2001]
- AMP; Brassica oleracea var. gemmifera, Zea mays [Bloxham 1973]
- AMP (1 mM and 4 mM, 20% and 40% inhibition in the presence of 5 mM fructose 6-phosphate and Mg2+); Amycolatopsis methanolica [Alves 2001]
- AMP (5 mM, 80% inhibition); Lactococcus lactis [Fordyce 1982]
- AMP (at high fructose 6-phosphate concentrations, activates at low fructose 6-phosphate concentrations); Aspergillus niger [Habison 1983]
- AMP (competitive); Thermococcus kodakarensis [Shakir 2020]
- AMP (kinetics); Trypanosoma brucei [Cronin 1985]
- AMP (weak inhibition); Daucus carota, Lactiplantibacillus plantarum, Neurospora crassa, Pisum sativum [Bloxham 1973]
- Antibodies against rabbit muscle enzyme (not rabbit erythrocyte, leukocyte or platelet enzyme); Oryctolagus cuniculus [Bloxham 1973]
- Arachidonoyl-CoA; Oryctolagus cuniculus [Jenkins 2011]
- arginine phosphate; Crassostrea virginica [Storey 1982]
- ascorbate (inhibition by ascorbate is PFK-1 concentration dependent. Ascorbate does not inhibit above 200 nM PFK-1. It is concluded that ascorbate inhibits PFK-1 dimers (and perhaps monomers) but not PFK-1 tetramers); Oryctolagus cuniculus [Russell 2008]
- ATP; Bos taurus, Escherichia coli, Fasciola hepatica, Homo sapiens, Ovis aries, Saccharomyces cerevisiae, Camelus dromedarius, Tetrahymena pyriformis, Apis mellifera, Rattus norvegicus, Oryctolagus cuniculus, Ascaris suum, Mus musculus, Komagataella pastoris [Bloxham 1973, Fukushima 1992, Khoja 1987, Royt 1981, Kamemoto 1986, Kamemoto 1987, Wegener 1986, Hofmann 1982, Khoja 1983, Beinhauer 1987, Massey 1975, Layzer 1975, Estevez 1997, Gunasekera 1999, Kirchberger 2002, Brueser 2012a, Martinez-Costa 2012, Kloos 2015]
- ATP (0.004 mM and 0.003 mM, 50% inhibition at 20°C and 6°C, respectively, normoxic turtles); Trachemys scripta [Brooks 1990]
- ATP (0.02 mM and 0.94 mM, 50% inhibition at 0.0001 mg/ml and at 0.0006 mg/ml PFK respectively, 3.23 mM, 50% inhibition at 0.0006 mg/ml PFK in the presence of 10% polyethylene glycol); Oncorhynchus mykiss [Su 1995b]
- ATP (0.4 mM, 50% inhibition of PFK C); Oryctolagus cuniculus [Li 1999]
- ATP (0.99 mM, 50% inhibition); Oncorhynchus mykiss [Su 1992]
- ATP (1 mM, 90% inhibition of the activity observed with 0.1 mM ATP); Sus scrofa [Massey 1975]
- ATP (1 mM, almost complete inhibition of native PFK, phosphorylated PFK is less sensitive to inhibition); Fasciola hepatica [Kamemoto 1986]

References:
[Bloxham 1973] Bloxham, D.P.; Lardy, H.A. Phosphofructokinase (1973), The Enzymes, 3rd Ed. (Boyer, P. D. , ed. ), 8, 239-278.
[Mahajan 1992] Mahajan, R.; Singh, R. Properties of ATP-dependent phosphofructokinase from endosperm of developing wheat (Triticum aestivum L.) grains (1992), J. Plant Biochem. Biotechnol., 1, 45-48.
[Valaitis 1992] Valaitis, A.P.; Kemp, R.G. Molecular characterization of 6-phosphofructo-1-kinase purified from Lymantria dispar (1992), Insect Biochem. Mol. Biol., 22, 481-489.
[Fukushima 1992] Fukushima, E.; Sugiya, H. Purification and characterization of phosphofructokinase in bovine parotid gland (1992), Int. J. Biochem., 24, 1307-1314.
[Botha 1988] Botha, F.C.; Cawood, M.C.; Small, J.G.C. Kinetic properties of the ATP-dependent phosphofructokinase isoenzymes from cucumber seeds (1988), Plant Cell Physiol., 29, 415-421.
[Khoja 1987] Khoja, S.M.; Rizk, A.M.; Abulgasim, A.O. The purification, characterization and regulatory properties of liver phosphofructokinase in the Arabian one-humped camel (Camelus dromedarius) (1987), Comp. Biochem. Physiol. B, 87, 335-340.
[Aguilar 1986] Aguilar, Z.; Urbina, J.A. The phosphofructokinase of Trypanosoma (Schizotrypanum) cruzi: purification and kinetic mechanism (1986), Mol. Biochem. Parasitol., 21, 103-111.
[Ozawa 1985] Ozawa, K. Purification and kinetic properties of phosphofructokinase from dental pulps of rat incisors (1985), Arch. Oral Biol., 30, 577-582.
[Sand 1981] Sand, O. Kinetic properties of phosphofructokinase from the flounder (Platichtys flesus L.) (1981), Comp. Biochem. Physiol. B, 69, 435-443.
[Isaac 1986] Isaac, J.E.; Rhodes, M.J.C. Phosphofructokinase from Lycopersicon esculentum fruits-I. Kinetic properties in relation to its substrates (1986), Phytochemistry, 25, 339-343.
[Knowles 1990] Knowles, V.L.; Greyson, M.F.; Dennis, D.T. Characterization of ATP-dependnet fructose 6-phosphate 1-phosphotransferase isozymes from leaf and endosperm tissues of Ricinus communis (1990), Plant Physiol., 92, 155-159.
[Surendranathan 1990] Surendranathan, K.K.; Iyer, M.G.; Nair, P.M. Characterization of a monomeric phosphofructokinase from banana-role of magnesium on its regulation (1990), Plant Sci., 72, 27-35.
[Cawood 1988b] Cawood, M.E.; Botha, F.C.; Small, J.G.C. Properties of the phosphofructokinase isoenzymes from germinating cucumber seeds (1988), J. Plant Physiol., 132, 204-209.
[Garland 1980] Garland, W.J.; Dennis, D.T. Plastid and cytosolic phosphofructokinase from the developing endosperm of Ricinus communis. I. Separation, purification, and initial characterization of the isozymes (1980), Arch. Biochem. Biophys., 204, 302-309.
[Hausler 1989a] Hausler, R.E.; Holtum, J.A.M.; Latzko, E. Cytosolic phosphofructokinase from spinach leaves: 1. Purification and regulation by magnesium and phosphate (1989), Plant Physiol., 90, 1498-1505.
[Hausler 1989b] Hausler, R.E.; Holtum, J.A.M.; Latzko, E. Cytosolic phosphofructokinase from spinach leaves: 2. The roles of magnesium and ATP (1989), Plant Physiol., 90, 1506-1512.
[Kombrink 1982] Kombrink, E.; Wober, G. Chloroplast phosphofructokinase in the green alga, Dunaliella marina: partial purification and kinetic and regulatory properties (1982), Arch. Biochem. Biophys., 213, 602-619.
[Botha 1990] Botha, F.C.; Turpin, D.H. Molecular, kinetic, and immunological properties of the 6-phosphofructokinase from the green alga Selenastrum minutum (1990), Plant Physiol., 93, 871-879.
[Royt 1981] Royt, P.W. Partial characterization and inactivation of membrane-bound phosphofructokinase from Tetrahymena pyriformis (1981), Biochim. Biophys. Acta, 657, 138-152.
[Cronin 1985] Cronin, C.N.; Tipton, K.F. Purification and regulatory properties of phosphofructokinase from Trypanosoma (Trypanozoon) brucei brucei (1985), Biochem. J., 227, 113-124.
[Hofer 1982] Hofer, H.W.; Allen, B.L.; Kaeini, M.R.; Pette, D.; Harris, B.G. Phosphofructokinase from Ascaris suum. Regulatory kinetic studies and activity near physiological conditions (1982), J. Biol. Chem., 257, 3801-3806.
[Kamemoto 1986] Kamemoto, E.S.; Mansour, T.E. Phosphofructokinase in the liver fluke Fasciola hepatica. Purification and kinetic changes by phosphorylation (1986), J. Biol. Chem., 261, 4346-4351.
[Kamemoto 1987] Kamemoto, E.S.; Iltzsch, M.H.; Lan, L.; Mansour, T.E. Phosphofructokinase from Fasciola hepatica: activation by phosphorylation and other regulatory properties distinct from the mammalian enzyme (1987), Arch. Biochem. Biophys., 258, 101-111.
[Leite 1988] Leite, A.; Neto, J.A.; Leyton, J.F.; Crivellaro, O.; El-Dorry, H.A. Phosphofructokinase from bumblebee flight muscle. Molecular and catalytic properties and role of the enzyme in regulation of the fructose 6-phosphate/fructose 1,6-bisphosphate cycle (1988), J. Biol. Chem., 263, 17527-17533.
[Wegener 1986] Wegener, G.; Schmidt, H.; Leech, A.R.; Newsholme, E.A. Antagonistic effects of hexose 1,6-bisphosphates and fructose 2,6-bisphosphate on the activity of 6-phosphofructokinase purified from honey-bee flight muscle (1986), Biochem. J., 236, 925-928.
[Storey 1982] Storey, K.B. Phosphofructokinase from oyster adductor muscle (1982), Methods Enzymol., 90, 39-44.
[Harris 1982] Harris, b.G.; Starling, J.A.; Hofer, H.W. Phosphofructokinase from Ascaris suum muscle (1982), Methods Enzymol., 90, 44-49.
[Hofmann 1982] Hofmann, E.; Kopperschläger, G. Phosphofructokinase from yeast (1982), Methods Enzymol., 90, 49-60.
[Marschke 1982] Marschke, C.K.; Bernlohr, R.W. Phosphofructokinase from Bacillus licheniformis (1982), Methods Enzymol., 90, 70-77.
[Fordyce 1982] Fordyce, A.M.; Moore, C.H.; Pritchard, G.G. Phosphofructokinase from Streptococcus lactis (1982), Methods Enzymol., 90, 77-82.
[Gottschalk 1982] Gottschalk, G.; von Hugo, H. Phosphofructokinase from Clostridium pasteurianum (1982), Methods Enzymol., 90, 82-87.
[Kemp 1975a] Kemp, R.G. Phosphofructokinase from rabbit liver (1975), Methods Enzymol., 42C, 67-71.
[Stellwagen 1975] Stellwagen, E.; Wilgus, H. Phosphofructokinase from rabbit skeletal muscle (1975), Methods Enzymol., 42C, 78-85.
[McCune 1989] McCune, S.A.; Foe, L.G.; Kemp, R.G.; Jurin, R.R. Aurintricarboxylic acid is a potent inhibitor of phosphofructokinase (1989), Biochem. J., 259, 925-927.
[Khoja 1983] Khoja, S.M.; Beach, N.L.; Kellett, G.L. The isolation and characterization of phosphofructokinase from the epithelial cells of rat small intestine (1983), Biochem. J., 211, 373-379.
[Su 1992] Su, Y.; Storey, K.B. Phosphofructokinase from white muscle of the rainbow trout, Oncorhynchus mykiss: purification and properties (1992), Biochim. Biophys. Acta, 1160, 301-308.
[Krause 1990] Krause, U.; Wegener, G. 6-Phosphofructokinase from frog skeletal muscle: purification and properties (1990), Biochem. Soc. Trans., 18, 592-593.
[Brooks 1990] Brooks, S.P.J.; Storey, K.B. Phosphofructokinase from a vertebrate facultative anaerobe: effects of temperature and anoxia on the kinetic parameters of the purified enzyme from turtle white muscle (1990), Biochim. Biophys. Acta, 1037, 161-164.
[Beinhauer 1987] Beinhauer, I.; Klee, A.; Schmist, H.; Wegener, G.; Newsholme, E.A. Properties of 6-phosphofructokinase from insect flight muscle (1987), Biochem. Soc. Trans., 15, 378-379.
[Habison 1983] Habison, A.; Kubicek, C.P.; Röhr, M. Partial purification and regulatory properties of phosphofructokinase from Aspergillus niger (1983), Biochem. J., 209, 669-676.
[Zeidan 1981] Zeidan, H.M. Purification and characterization of phosphofructokinase from Rhodotorula glutinis (1981), Biochem. Biophys. Res. Commun., 100, 681-687.
[Sapico 1969] Sapico, V.; Anderson, R.L. D-fructose 1-phosphate kinase and D-fructose 6-phosphate kinase from Aerobacter aerogenes. A comparative study of regulatory properties (1969), J. Biol. Chem., 244, 6280-6288.
[Byrnes 1994] Byrnes, M.; Zhu, X.; Younathan, E.S.; Chang, S.H. Kinetic characteristics of phosphofructokinase from Bacillus stearothermophilus: MgATP nonallosterically inhibits the enzyme (1994), Biochemistry, 33, 3424-3431.
[Uyeda 1975] Uyeda, K.; Kurooka, S. Phosphofructokinase from Clostridium pasteurianum (1975), Methods Enzymol., 42C, 86-91.
[Kemerer 1975] Kemerer, V.F.; Griffin, C.C.; Brand, L. Phosphofructokinase from Escherichia coli (1975), Methods Enzymol., 42C, 91-98.
[Massey 1975] Massey, T.; Deal, W.C. Phosphofructokinase from porcine liver and kidney and from other mammalian tissues (1975), Methods Enzymol., 42C, 99-110.
[Layzer 1975] Layzer, R.B. Phosphofructokinase from human erythrocytes (1975), Methods Enzymol., 42C, 110-115.
[Deville-Bonne 1990] Deville-Bonne, D.; Bourgain, F.; Garel, J.R. pH Dependence of the kinetic properties of allosteric phosphofructokinase from Escherichia coli (1990), Biochemistry, 30, 5750-5754.
[Zheng 1992] Zheng, R.L.; Kemp, R.G. The mechanism of ATP inhibition of wild type and mutant phosphofructo-1-kinase from Escherichia coli (1992), J. Biol. Chem., 267, 23640-23645.
[Simon 1981] Simon, W.A.; Hofer, H.W. Phosphofructokinases from Lactobacteriaceae. II. Purification and properties of phosphofructokinase from Streptococcus thermophilus (1981), Biochim. Biophys. Acta, 661, 158-163.
[Baumann 1975] Baumann, L.; Baumann, P. Catabolism of D-fructose and D-ribose by Pseudomonas doudoroffii. II. Properties of 1-phosphofructokinase and 6-phosphofructokinase (1975), Arch. Microbiol., 105, 241-248.
[Yaney 1995] Yaney, G.C.; Schultz, V.; Cunningham, B.A.; Dunaway, G.A.; Corkey, B.E.; Tornheim, K. Phosphofructokinase isozymes in pancreatic islets and clonal beta-cells (INS-1) (1995), Diabetes, 44, 1285-1289.
[Zhu 1995] Zhu, X.; Byrnes, M.; Nelson, J.W.; Chang, S.H. Role of glycine 212 in the allosteric behavior of phosphofructokinase from Bacillus stearothermophilus (1995), Biochemistry, 34, 2560-2565.
[Su 1995b] Su, J.Y.; Storey, K.B. Fish muscle phosphofructokinase: influences of protein concentration on enzyme kinetic behavior (1995), Int. J. Biochem. Cell Biol., 27, 1277-1283.
[Durante 1995] Durante, P.; Raleigh, X.; Gomez, M.E.; Campos, G.; Ryder, E. Isozyme analysis of human normal polymorphonuclear leukocyte phosphofructokinase (1995), Biochem. Biophys. Res. Commun., 216, 898-905.
[Bar 1997] Bar, J.; Schellenberger, W.; Kopperschlager, G. Purification and characterization of phosphofructokinase from the yeast Kluyveromyces lactis (1997), Yeast, 13, 1309-1317.
[Sanchez-Martinez 1997] Sanchez-Martinez, C.; Aragon, J.J. Analysis of phosphofructokinase subunits and isozymes in ascites tumor cells and its original tissue, murine mammary gland (1997), FEBS Lett., 409, 86-90.
[Estevez 1997] Estevez, A.M.; Martinez-Costa, O.H.; Sanchez, V.; Aragon, J.J. Cloning, sequencing and developmental expression of phosphofructokinase from Dictyostelium discoideum (1997), Eur. J. Biochem., 243, 442-451.
[Van Praag 1999] Van Praag, E.; Zehavi, U.; Goren, R. Kinetic properties of ATP-dependent phosphofructokinase from grapefruit juice sacs: effect of TCA cycle intermediates (1999), Biochem. Mol. Biol. Int., 47, 749-756.
[Gunasekera 1999] Gunasekera, D.; Kemp, R.G. Cloning, sequencing, expression, and purification of the C isozyme of mouse phosphofructokinase (1999), Protein Expr. Purif., 16, 448-453.
[Alves 2001] Alves, A.M.; Euverink, G.J.; Santos, H.; Dijkhuizen, L. Different physiological roles of ATP- and PP(i)-dependent phosphofructokinase isoenzymes in the methylotrophic actinomycete Amycolatopsis methanolica (2001), J. Bacteriol., 183, 7231-7240.
[Hansen 2001] Hansen, T.; Schonheit, P. Sequence, expression, and characterization of the first archaeal ATP-dependent 6-phosphofructokinase, a non-allosteric enzyme related to the phosphofructokinase-B sugar kinase family, from the hyperthermophilic crenarchaeote Aeropyrum pernix (2001), Arch. Microbiol., 177, 62-69.
[Kirchberger 2002] Kirchberger, J.; Bar, J.; Schellenberger, W.; Dihazi, H.; Kopperschlager, G. 6-phosphofructokinase from Pichia pastoris: purification, kinetic and molecular characterization of the enzyme (2002), Yeast, 19, 933-947.
[Turner 2003] Turner, W.L.; Plaxton, W.C. Purification and characterization of pyrophosphate- and ATP-dependent phosphofructokinases from banana fruit (2003), Planta, 217, 113-121.
[Li 1999] Li, Y.; Rivera, D.; Ru, W.; Gunasekera, D.; Kemp, R.G. Identification of allosteric sites in rabbit phosphofructo-1-kinase (1999), Biochemistry, 38, 16407-16412.
[Reuter 2000] Reuter, R.; Naumann, M.; Bar, J.; Haferburg, D.; Kopperschlager, G. Purification, molecular and kinetic characterization of phosphofructokinase-1 from the yeast Schizosaccharomyces pombe: evidence for an unusual subunit composition (2000), Yeast, 16, 1273-1285.
[Wang 2001] Wang, X.; Kemp, R.G. Reaction path of phosphofructo-1-kinase is altered by mutagenesis and alternative substrates (2001), Biochemistry, 40, 3938-3942.
[Xie 2003] Xie, P.; Liu, M.L.; Gu, Y.P.; Lu, J.; Xu, X.; Zeng, W.M.; Song, H.P. Oestrogen improves glucose metabolism and insulin signal transduction in HepG2 cells (2003), Clin. Exp. Pharmacol. Physiol., 30, 643-648.
[Mlakar 2006] Mlakar, T.; Legisa, M. citrate inhibition-resistant form of 6-phosphofructo-1-kinase from Aspergillus niger (2006), Appl. Environ. Microbiol., 72, 4515-4521.
[Mediavilla 2007] Mediavilla, D.; Meton, I.; Baanante, I.V. Purification and kinetic properties of 6-phosphofructo-1-kinase from gilthead sea bream muscle (2007), Biochim. Biophys. Acta, 1770, 706-715.
[Simpfendoerfer 2006] Simpfendoerfer, R.W.; Oelckers, K.B.; Lopez, D.A. Phosphofructokinase from muscle of the marine giant barnacle Austromegabalanus psittacus: Kinetic characterization and effect of in vitro phosphorylation (2006), Comp. Biochem. Physiol. C, 142C, 382-389.
[Faber-Barata 2005] Faber-Barata, J.; Sola-Penna, M. Opposing effects of two osmolytes - trehalose and glycerol--on thermal inactivation of rabbit muscle 6-phosphofructo-1-kinase (2005), Mol. Cell. Biochem., 269, 203-207.
[Kamp 2007] Kamp, G.; Schmidt, H.; Stypa, H.; Feiden, S.; Mahling, C.; Wegener, G. Regulatory properties of 6-phosphofructokinase and control of glycolysis in boar spermatozoa (2007), Reproduction, 133, 29-40.
[Russell 2008] Russell, P.; Williams, A.; Marquez, K.; Tahir, Z.; Hosseinian, B.; Lam, K. Some characteristics of rabbit muscle phosphofructokinase-1 inhibition by ascorbate (2008), J. Enzyme Inhib. Med. Chem., 23, 411-417.
[Marinho-Carvalho 2009] Marinho-Carvalho, M.M.; Costa-Mattos, P.V.; Spitz, G.A.; Zancan, P.; Sola-Penna, M. Calmodulin upregulates skeletal muscle 6-phosphofructo-1-kinase reversing the inhibitory effects of allosteric modulators (2009), Biochim. Biophys. Acta, 1794, 1175-1180.
[Mediavilla 2008] Mediavilla, D.; Meton, I.; Baanante, I.V. Purification and kinetic characterization of 6-phosphofructo-1-kinase from the liver of gilthead sea bream (Sparus aurata) (2008), J. Biochem., 144, 235-244.
[Capuder 2009] Capuder, M.; Solar, T.; Bencina, M.; Legisa, M. Highly active, citrate inhibition resistant form of Aspergillus niger 6-phosphofructo-1-kinase encoded by a modified pfkA gene (2009), J. Biotechnol., 144, 51-57.
[Brueser 2012a] Brueser, A.; Kirchberger, J.; Schoeneberg, T. Altered allosteric regulation of muscle 6-phosphofructokinase causes Tarui disease (2012), Biochem. Biophys. Res. Commun., 427, 133-137.
[Martinez-Costa 2012] Martinez-Costa, O.; Sanchez, V.; Lázaro, A.; Hernandez, E.; Tornheim, K.; Aragon, J. Distinct functional roles of the two terminal halves of eukaryotic phosphofructokinase (2012), Biochem. J., 445, 213-218.
[Jenkins 2011] Jenkins, C.M.; Yang, J.; Sims, H.F.; Gross, R.W. Reversible high affinity inhibition of phosphofructokinase-1 by acyl-CoA: a mechanism integrating glycolytic flux with lipid metabolism (2011), J. Biol. Chem., 286, 11937-11950.
[Cabrera 2011] Cabrera, R.; Baez, M.; Pereira, H.M.; Caniuguir, A.; Garratt, R.C.; Babul, J. The crystal complex of phosphofructokinase-2 of Escherichia coli with fructose-6-phosphate: Kinetic and structural analysis of the allosteric ATP inhibition (2011), J. Biol. Chem., 286, 5774-5783.
[Brueser 2012b] Brueser, A.; Kirchberger, J.; Kloos, M.; Straeter, N.; Schoeneberg, T. Functional linkage of adenine nucleotide binding sites in mammalian muscle 6-phosphofructokinase (2012), J. Biol. Chem., 287, 17546-17553.
[Russell 2010] Russell, P.; Williams, A.; Abbott, A.; Chadwick, J.; Ehya, F.; Flores, R.; Hardamon, C. Effect of lithium salts on lactate dehydrogenase, adenylate kinase, and 1-phosphofructokinase activities (2010), J. Enzyme Inhib. Med. Chem., 25, 551-556.
[Banaszak 2011] Banaszak, K.; Mechin, I.; Obmolova, G.; Oldham, M.; Chang, S.H.; Ruiz, T.; Radermacher, M.; Kopperschlaeger, G.; Rypniewski, W. The crystal structures of eukaryotic phosphofructokinases from bakers yeast and rabbit skeletal muscle (2011), J. Mol. Biol., 407, 284-297.
[Ronimus 2001] Ronimus, R.S.; Kawarabayasi, Y.; Kikuchi, H.; Morgan, H.W. Cloning, expression and characterisation of a Family B ATP-dependent phosphofructokinase activity from the hyperthermophilic crenarachaeon Aeropyrum pernix (2001), FEMS Microbiol. Lett., 202, 85-90.
[Yu 1994] Yu, J.P.; Ladapo, J.; Whitman, W.B. Pathway of glycogen metabolism in Methanococcus maripaludis (1994), J. Bacteriol., 176, 325-332.
[Kloos 2015] Kloos, M.; Brueser, A.; Kirchberger, J.; Schoeneberg, T.; Straeter, N. Crystal structure of human platelet phosphofructokinase-1 locked in an activated conformation (2015), Biochem. J., 469, 421-432.
[Coelho 2013] Coelho, W.S.; Sola-Penna, M. Serotonin regulates 6-phosphofructo-1-kinase activity in a PLC-PKC-CaMK II- and Janus kinase-dependent signaling pathway (2013), Mol. Cell. Biochem., 372, 211-220.
[Zheng 2017] Zheng, L.; Liu, M.; Sun, J.; Wu, B.; He, B. Sodium ions activated phosphofructokinase leading to enhanced D-lactic acid production by Sporolactobacillus inulinus using sodium hydroxide as a neutralizing agent (2017), Appl. Microbiol. Biotechnol., 101, 3677-3687 .
[Fernandes 2019] Fernandes, P.; Kinkead, J.; McNae, I.; Bringaud, F.; Michels, P.; Walkinshaw, M. The kinetic characteristics of human and trypanosomatid phosphofructokinases for the reverse reaction (2019), Biochem. J., 476, 179-191 .
[Kanai 2019a] Kanai, S.; Shimada, T.; Narita, T.; Okabayashi, K. Regulation of canine skeletal muscle phosphofructokinase-1 by adenine nucleotides (2019), Int. J. Appl. Res. Vet. Med., 17, 10-16 .
[Shakir 2020] Shakir, N.; Bibi, T.; Aslam, M.; Rashid, N. Biochemical characterization of a highly active ADP-dependent phosphofructokinase from Thermococcus kodakarensis (2020), J. Biosci. Bioeng., 129, 6-15 .